A core of kinase-regulated interactomes defines the neoplastic MDSC lineage
A core of kinase-regulated interactomes defines the neoplastic MDSC lineage. Maria Gato-Cañas, et al. Oncotarget. 2015 Sep 29;6(29):27160-27175. PMC4694980, F3

Graph presents functional interactomes constructed with Ingenuity Pathway Analysis tool using lineage specific (B16-MDSCs vs DCs) differentially expressed proteins, which shows detailed interaction relationships between the input nodes (differentially expressed proteins between MDSCs and DCs), and regulatory kinases encircled in blue. This interactome links SRC kinases with protein transport, mRNA processing, cytoskeletal re-organization and decreased glycolysis. Nodes in red, up-regulated proteins. Nodes in green, down-modulated proteins. In white, predicted protein nodes. A, activation; B, binding; C, causes/leads to; CC, chemical-chemical interaction; CP, chemical-protein interaction; E, expression; EC, enzyme catalysis; I, inhibition; L, proteolysis; LO, localization; M, biochemical modification; MB, group/complex; P, phosphorylation/dephosphorylation; PD Protein-DNA binding; PP Protein-Protein binding; PR Protein-RNA binding; RB Regulation of Binding; RE Reaction; RR RNA-RNA Binding; T Transcription; TR Translocation. Dash arrows, indirect interactions.

Automatic matches of the figure's words to Homo sapiens gene names (unchecked): LRPAP1, ACTN4, BASP1, HNRNPL, HNRNPK, ARHGAP1
